EC 4.2.3.188: beta-geranylfarnesene synthase

Class: Lyases (EC 4.-.-.-) > Carbon-oxygen lyases (EC 4.2.-.-) > Acting on phosphates (EC 4.2.3.-)
Reaction catalysed:
- (2E,6E,10E,14E)-geranylfarnesyl diphosphate = beta-geranylfarnesene + diphosphate
- all-trans-hexaprenyl diphosphate = beta-hexaprene + diphosphate
- all-trans-heptaprenyl diphosphate = beta-heptaprene + diphosphate
Rhea reactions: (2E,6E,10E,14E)-geranylfarnesyl diphosphate = beta-geranylfarnesene + diphosphate (RHEA:54500); all-trans-hexaprenyl diphosphate = beta-hexaprene + diphosphate (RHEA:54504); all-trans-heptaprenyl diphosphate = beta-heptaprene + diphosphate (RHEA:54508)
Comments:
- Isolated from the bacterium Bacillus clausii.
- The enzyme acts on a range of polyprenyl diphosphates.

Swiss-Prot proteins (1 in 1 organisms):
- Shouchella clausii (Alkalihalobacillus clausii): bcl-ts (M5AW86)
